Type: protein
Organism: Homo sapiens

Targets:
1. [this protein] down-regulates the quantity of IGF1R by binding. PMID 32150533
2. [this protein] down-regulates the quantity of IGF2R by binding. PMID 32150533

Regulator: SNX6
Identifier: Q9UNH7
Protein name: Sorting nexin-6